# BCHE-THBS1 complex

Organism: Homo sapiens
Source: CORUM
Cell line: human blood serum
Purification: affinity chromatography technology; mass spectrometry studies of complexes
Reference: PMID 34639003

Butyrylcholinesterase (BChE), an enzyme existing mainly as a glycosylated soluble tetramer, plays an important role in the metabolism of many drugs. BChE interacts with a number of proteins in the human serum.

Subunits (2):
- BCHE (butyrylcholinesterase): Cholinesterase
- THBS1 (thrombospondin 1): Thrombospondin-1

Functions: cholinesterase activity
Drugs: Tacrine was withdrawn from the market in 2013 due to its hepatotoxicity (PMID: 31311169).
